Organism: Pseudomonas aeruginosa PAO1
Location: Cytoplasmic
General function: metabolic process
Specific function: oxidoreductase activity

Protein: probable short-chain dehydrogenase (PA1344); also called yvaG